Organism: Geobacter sulfurreducens (strain ATCC 51573 / DSM 12127 / PCA)

Sub-pathway: deamido-NAD(+) from nicotinate D-ribonucleotide
Step 1 of 1: Probable nicotinate-nucleotide adenylyltransferase, gene nadD (GSU3210), UniProt Q747Q5, EC 2.7.7.18
  nicotinate beta-D-ribonucleotide + ATP + H(+) = deamido-NAD(+) + diphosphate [RHEA:22860]
  Evidence for the pathway: by sequence model

Sub-pathway: quinolinate from iminoaspartate
Step 1 of 1: Quinolinate synthase, gene nadA (GSU0021), UniProt Q74H71, EC 2.5.1.72
  iminosuccinate + dihydroxyacetone phosphate => quinolinate + phosphate + 2 H2O + H(+) [RHEA:25888]
  Cofactors: [4Fe-4S] cluster
  Location: Cytoplasm
  Function: Catalyzes the condensation of iminoaspartate with dihydroxyacetone phosphate to form quinolinate.
  Evidence for the pathway: by sequence model

Pathway: NAD(+) biosynthesis (cofactor biosynthesis) in Geobacter sulfurreducens (strain ATCC 51573 / DSM 12127 / PCA).
